# SigE regulon

Organism: Bacillus subtilis 168
Source: DBTBS 4.1
Positions: relative to the transcription start

RNA polymerase sporulation-specific sigma-29 factor. Inactive precursor, processed by SpoIIGA after Tyr-27; synthesized shortly after the start of sporulation but do not become active until after polar division; expression negatively regulated by sigma-K; disappears in the forespore shortly after septation through a SpoIIIE-dependent process, probably by selective degradation of both SigE and SpoIIGA; pro-sigma-E associated with the cytoplasmic membrane in the predivisional sporangium, then accumulated at the mother cell side of the sporulation septum, and mature sigma-E distributed throughout the mother cell cytoplasm; transcription reduced, and probably processing impeded, in hyperosmotic conditions.

Activated targets (104):
- asnO, asparagine synthetase (sporulation related): site ACAAATCAACTATCTGCCTATAGATGCATAAACTTACTAAGGTGC at -40:+5, Yoshida K, et al. (1999): NB PE
Operon bdbDC
  - bdbD, thiol-disulfide oxidoreductase: Kuwana R, et al. (2002): SDS-PAGE, RG
  - bdbC, thiol-disulfide oxidoreductase
- bofA, inhibitor of the pro-sigma(K) processing machinery: site AGTGGTCTAAACTCCTGGATCTTCTCATAAGCTTGTACTAG at -39:+2, Ricca E, et al. (1992): DP; Ireton K & Grossman AD (1992): PE RG DB OV
- cotE, morphogenic spore protein: site TAAGTAAAGTTTCTAGGCACCCCTGCATACAATGGAACAGAAA at -40:+3, Zheng LB & Losick R (1990): PE S1 RG DP DB
Operon cotJABC-yesJK
  - cotJA, component of the inner spore coat: site TTAGTCATAATCATGCCTCCTGCCTCATACCTATTAAGGTCATT at -38:+6, Henriques AO, et al. (1995): PE DB RG
- ctaA, heme-A synthase: site GCCACAAAACACATATTCGCTTACACTTGGAACGTATATAAAATTGCAGCAGT at -47:+6, Paul S, et al. (2001): PE DB; Mueller JP & Taber HW (1989): S1
Operon ybaK-cwlD
  - cwlD, N-acetylmuramoyl-L-alanine amidase: site GTAATCATATTTCCCGACCCTGTCCCATAGTTATGTAATAACGGACAAG at -39:+10, Sekiguchi J, et al. (1995): PE NB DB
- cwlJ, spore cortex cell wall hydrolase: site TCCGTCATCACTTCTGAAGTAATGAAATATGATGAAAAGAGATCAAGGG at -37:+12, Ishikawa S, et al. (1998): PE NB RG DB
Operon dacB-spmAB
  - dacB, D-alanyl-D-alanine carboxypeptidase (penicillin-binding protein 5*) (required for spore cortex): site TTATTCATAACTGATGGACATGCGCATAAACTTGTACAAACCA at -36:+7, Simpson EB, et al. (1994): PE; Buchanan CE & Ling ML (1992): DB, immunoassay
  - spmA, spore maturation protein
  - spmB, spore maturation protein
- gerM, germination (cortex hydrolysis) and sporulation (stage II, multiple polar septa) lytic enzyme: site TTCGGTCTATTTCCTAAAGAGGCTCGTATACATAATAGTACAAACAT at -39:+8, Eichenberger P, et al. (2003): AR, 5'-RACE-PCR
Operon glgBCDAP
  - glgB, 1,4-alpha-glucan branching enzyme: site CTTCGAATAAATACTATAAATGAAAACTATGATGTCAGAAAGG at -39:+4, Hay RE, et al. (1986): S1, dinucleotide priming; Kiel JA, et al. (1994): RG
Operon mmgABCDE-yqiQ
  - mmgA, degradative acetoacetyl-CoA thiolase: site TCATTCATTCATGCCCGTTTCAAAGCATACATTCATAGAAGAC at -39:+4, Bryan EM, et al. (1996): RG OV PE
- nucB, sporulation-specific matrix degrading exported DNase: site TTAAAAATATTCTTCATCAAGCGCCCATACATTGAAATGAACAAA, Van Sinderen D, et al. (1995): FT HM
Operon phoB-ydhF
  - phoB, alkaline phosphatase III (promiscuous, heptaprenylglyceryl phosphate is a substrate): site CTAAAACTTCTCATAAAAGAATAACCATTATTTAAGGGTGCCAGTTCAT at -35:+14, Chesnut RS, et al. (1991): PE DP; Abdel-Fattah WR, et al. (2005): RG; in-vitro transcription assay
Operon phoPR
  - phoP, two-component response regulator: site AAAATAAAATCATGAAACATGTTAAGATGACATAAAATAGAGAAATAGGA at -43:+7, Paul S, et al. (2004): PE, In-vitro reconstitution, DB
  - phoR, two-component sensor histidine kinase
- prkA, serine protein kinase (involved in sporulation): site CAAAGCATGTATCACGAGATGGCGGCATAGATTGTATCAAAGTAC at -38:+7, Eichenberger P, et al. (2003): AR, 5'-RACE-PCR
Operon safA-coxA
  - safA, morphogenetic protein associated with SpoVID: site TCCTTTACTCATAACTTCTTTTGTTCAGGCATATGTTGTGAAGAAA at -42:+4, Takamatsu H, et al. (1999): PE
  - coxA
- spoIID, lytic transglycosylase; autolysin required for complete dissolution of the asymmetric septum (stage II sporulation): site AGAGTCATATTAGCTTGTCCCTGCCCATAGACTAGACTAGAGT at -39:+4, Rong S, et al. (1986): RO S1
Operon yqhV-spoIIIAABCDEFGH
  - spoIIIAA, ATP-binding stage III sporulation protein: site CATAAATAAAGAGAGGCTTGTCATAAAGTCTGCCTCACATCATACATTTTAAAGAAGC at -55:+3, Illing N & Errington J (1991): RG DB PE OV
  - spoIIIAG, stage III sporulation engulfment assembly protein: site AAATAGAAATACAAGCTTCCCAGCGCGCATATATTCTAGAAGAAATGGCTGTCC at -40:+14, Stragier P (2003): personal communication: PE RG; Guillot C, et al. (2007): PE
- spoIIM, autolysin component for dissolution of the septal cell wall (stage II sporulation): site AAGGGCATGTTTTTCTGTTTCTTTCATACAATCTATTAAATC at -36:+6, Smith K, et al. (1993): RG DB PE RO, in-vitro transcription, OV
Operon spoIIP-yqxA
  - spoIIP, spore autolysin (stage II sporulation): site ACAGTTCTACTTCCTCTAGCTTGTTCATAGAGTAATTACTAGAC at -40:+4, Frandsen N & Stragier P (1995): RG PE DB OV
  - yqxA, hypothetical protein
- spoIVA, morphogenetic stage IV sporulation protein: site GATGTCATATTCAAATAGGACAACGTCATACACATATAGTGTCC at -40:+4, Roels S, et al. (1992): NB RG DB OV PE; site AAAGGAATGAACCTTTCTCCCTTGCATACAAATAGGGAGAAA at -38:+4, Roels S, et al. (1992): NB RG DB OV PE
- spoIVCA, site-specific DNA recombinase; skin element: site AAAATCTCCTCATTTGGACAAACAGCTGTTACATAGCATTACCCAAGGGG at -44:+6, Sato T, et al. (1994): PE S1
Operon spoIVCB-spoIIIC
  - spoIVCB: site CGGTACAGACACAGACAGCCTCCCGGTCACATACATTTACATATAGGC at -39:+9, Kunkel B, et al. (1988): PE RG
Operon spoIVFAB
  - spoIVFA, regulator of SpoIVFB (stage IV sporulation): site TTCTTGACTAAACCGAATATTTGCCATGGACAAGACATATGATGTACAAACC at -46:+6, Cutting S, et al. (1991): PE RG
  - spoIVFB, membrane metalloprotease [proteolysis of pro-sigma(K)]
- spoVB, involved in spore cortex synthesis (stage V sporulation); translocase with flippase function for peptidoglycan synthesis: site CTTGTCATGCTTGGACGACATATACGCATATCTTTATTGTATA, Popham DL & Stragier P (1991): RG
- spoVD, transpeptidase penicillin-binding protein: site ATCGTTCTACCTGTCCAAATTCAGGCATAAAATGAAACAAGCCT at -37:+7, Daniel RA, et al. (1994): RG DB OV PE
Operon murE-mraY-murD-spoVE-murG-murB-divIB-ylxWX-sbp
  - spoVE, factor for spore cortex peptidoglycan synthesis (stage V sporulation): site GGTGACATGTTTATAGATGCCGTGCATATGCTTAAGTAAGGGC at -37:+6, Theeragool G, et al. (1993): PE S1 RG DB; Miyao A, et al. (1993): RO, RNAP purification; site CTGGGAATACAACATGTCAAACGTGTCGATAATGTTGAACAAGCAGTAT at -40:+9, Theeragool G, et al. (1993): PE S1 RG DB; Miyao A, et al. (1993): RO, RNAP purification
Operon spoVID-ysxE
  - spoVID, morphogenetic spore protein (stage VI sporulation): site CCACTCATATTTTCTCCAGTTCATACATACACCTTTAGTGACAT at -39:+5, Beall B, et al. (1993): PE RG DB OV
  - ysxE
- spoVK, mother cell sporulation ATPase: site CATGGTTTGTCCACCCCATGTCCGTGAATACAATAAGAAATAA at -40:+3, Errington J, et al. (1989): RG; Foulger D & Errington J (1991): PE RG
- spoVM, factor required for normal spore cortex and coat synthesis (stage V sporulation): site GAGGTACTTTTTCGTTTGCAAAAGGCATATTAATAATGATAAGA at -40:+4, Levin PA, et al. (1993): DB PE RG OV
- spoVR, involved in spore cortex synthesis (stage V sporulation, conserved in non sporulating bacteria: site ACTATCATCTTTTGTCTGGCGGGCTCATACATTATAGATAAGT at -39:+4, Beall B & Moran CP Jr (1994): PE RG DB OV
Operon usd-spoIIID-mbl-flhOP
  - usd, putative factor required for translation of spoIIID: site TTTAGCATATTCCCAAAAGAATGCTAATACACTGTTACAAACC at -38:+5, Kunkel B, et al. (1989): RG DB; Tatti KM, et al. (1991): PE SDM RG DB OV; Decatur A, et al. (1997): RG
  - spoIIID, transcriptional regulator (stage III sporulation)
  - mbl, MreB-like morphogen
  - flhO, flagellar basal-body accessory rod protein
  - flhP, flagellar hook-basal body accessory protein
- yaaH: site ATAAACATGATCAGCGCTTTTCTTTCATACATTGATAGCGATA at -40:+3, Kodama T, et al. (1999): NB PE; Kobayashi K, et al. (2001): AR
Operon yabMNOPQ-divIC-yabR
  - yabP: site CTTGTTCTAAAAAAACCCCCCACCTCATACAATGCAGTAATAATG at -39:+6, Asai K, et al. (2001): NB DB PE
- ybaN: site TCGGTTATATTCAATTGTCCATGCTCATAAGATGTAAAACAAGA at -35:+9, Eichenberger P, et al. (2003): AR, 5'-RACE-PCR
Operon ycgFG
  - ycgF, putative aminoacid export permease: site TTGTGCATAGCTTGGCCCGTTCCCGAATAAATTGTACAAGTTACAT at -37:+9, Eichenberger P, et al. (2003): AR, 5'-RACE-PCR
  - ycgG, conserved protein of unknown function (similar to phage protein)
- ydcA, putative rhomboid protease: site TACGTACTATTTAAATGGTTTGTCTCATAAACGTGTTACTATAGATA at -40:+7, Eichenberger P, et al. (2003): AR, 5'-RACE-PCR
- ydcC, putative lipoprotein: site GTCTGCATATTAGGGAAACCCCACTCATATATTTGATAGTGCATTAAGG at -40:+9, Kuwana R, et al. (2002): RG; Eichenberger P, et al. (2003): AR, 5'-RACE-PCR
- ydhD: Kodama T, et al. (2000): NB DB
- yfhS, conserved protein related to sporulation: site TAGCGTATAGTTCTTTTATTTCCACAAACAATAATGGCAAGAACTTTAA at -38:+11, Yamamoto H, et al. (1999): PE NB DB
Operon yfnHGFED
  - yfnE, putative glycosyltransferase (complex carbohydrate synthase): site GTGAAAGCAAGCGTTATTATTCCTGCATATAATTCGAAGGAGC at -37:+6, Eichenberger P, et al. (2004): Race-PCR
- yhaX, putative hydrolase: site GTTGTTCTAAACACAGAGACAGGGTCATATCCTATACACAAGTACAGT at -39:+9, Eichenberger P, et al. (2003): AR, 5'-RACE-PCR; Feucht A, et al. (2003): AR DB RG
- yhbH, factor involved in shape determination: site GTTTGTCAATTAAACGTGCATATGTGCATATGATGAATATAAATCT at -40:+6, Eichenberger P, et al. (2003): AR, 5'-RACE-PCR; Feucht A, et al. (2003): AR DB RG
Operon yhcOP
  - yhcO, putative exported protein (sporulation germination island): site AATGACACACTGCGAACTCAGGCTGCATAGAGTAAAAATAAAAAGGTACA at -39:+11, Eichenberger P, et al. (2004): Race-PCR
  - yhcP
Operon yheCD
  - yheC: Kuwana R, et al. (2002): SDS-PAGE, RG
  - yheD
- yhjR, putative electron carrier protein (putative sporulation gene): Kuwana R, et al. (2002): SDS-PAGE RG
- yhxC, putative oxidoreductase: Kuwana R, et al. (2002): SDS-PAGE, RG
Operon yitCD
  - yitC: site TGCGGAACCATTAAGAGCCCGGCTGAATATGCTTTTTAGCAAAATGGTTTTAT at -40:+13, Eichenberger P, et al. (2004): Race-PCR
  - yitD
- yjbE, putative membrane protein of unknown function: Feucht A, et al. (2003): AR DB RG
- yjbX: site TTTCTTCTGATTTTCAGCTTTCTGTCATATAGATAGAATATGACACAAT at -39:+10, Eichenberger P, et al. (2003): AR, 5'-RACE-PCR; Feucht A, et al. (2003): AR DB RG
- yjcA, sporulation-specific protein: site CAAGATACAATTCATGAAGAATAGGGTTTTGGCATATATGTGAAGGGATCA at -45:+6, Kuwana R, et al. (2003): NB DB PE
- yjdH, putative spore coat protein: Kuwana R, et al. (2002): SDS-PAGE, RG
- yjfA, hypothetical protein: Kuwana R, et al. (2002): SDS-PAGE, RG
Operon uxaC-yjmBCD-uxuA-yjmF-exuTR-uxaBA
  - yjmC, putative oxidoreductase: site TATAATATAAAGAATATTTAAAATAATTTGTAAATAAAATGTGTTTGTA at -46:+3, Mekjian KR, et al. (1999): PE RG
- yknT: site AGAGGAATAGCTGTTCAGTATTTGCATATTGTAGTGTTAACATCATGA at -42:+6, Henriques AO, et al. (1997): PE HM OV DB RG
- ykvI, putative transporter: site TTCGTCTTTTCAAGGAACTTGTCTCATAGGTTATAAAAAGGCA at -34:+9, Eichenberger P, et al. (2003): AR, 5'-RACE-PCR
Operon ykvUV
  - ykvU, spore membrane protein involved in germination: site AATAAAATAATTTTTGAACTTGTCTCATATGATGTTGGTAGTACAAG at -39:+8, Eichenberger P, et al. (2003): AR, 5'-RACE-PCR
  - ykvV
- ylbJ: site TATGGTCTAAACTGAACCCCTATGCTCGTATATTAGTACAAAGAATCA at -39:+9, Eichenberger P, et al. (2003): AR, 5'-RACE-PCR
Operon gerR
  - ylbO: Juan Wu L, et al. (2000): RG DB; Feucht A, et al. (2003): AR DB RG
- yloB: Feucht A, et al. (2003): AR DB RG; Raeymaekers L, et al. (2002): Western blotting
- yncD: Feucht A, et al. (2003): AR DB RG
- yndA, putative exported protein of unknown function: Feucht A, et al. (2003): AR DB RG
Operon yngJIHGFE
  - yngJ: site CAGGGAATGATTATAGAACTCGCCTAATAGGATGTTACAAAGATGTGAA at -38:+11, Eichenberger P, et al. (2003): AR, 5'-RACE-PCR
- yoaW, biofilm forming exported protein: site GCCTGAATATTTCTTTGAGCTAATGAATACAATAAATCGATAG at -39:+4, Rather PN, et al. (1986): S1 RO
- ypjB, sporulation septum-associated protein: site GTTGGTCTATCCTTGTCCCTTTCTTCATATTCTGTAAGGAGAGAGAG at -39:+8, Eichenberger P, et al. (2003): AR, 5'-RACE-PCR
- ypqA, putative chaperone: site TTTATAACAACATCTGGCATAGACGCATAATCTGGTTAAAAAAGGCGGT at -37:+12, Eichenberger P, et al. (2004): Race-PCR
Operon yqfCD
  - yqfC, conserved sporulation protein of unknown function: site AAAGTGTTAGAACCTCCTTTCAAATCATACATATGAGATGAAAGGGGGTTCT at -40:+12, Eichenberger P, et al. (2003): AR, 5'-RACE-PCR
  - yqfD, stage IV sporulation protein; putative UDP-glucose-4-epimerase
Operon yqfZY
  - yqfZ, factor involved in motility: site TTTGTCATGAATCGAAATGGACAAGCATACTATGGTATAAAATTTCGTAT at -38:+12, Eichenberger P, et al. (2003): AR, 5'-RACE-PCR
  - yqfY
Operon yrrRS
  - yrrR: Wei Y, et al. (2004): RG DB
  - yrrS, hypothetical protein
- ysnD: Kuwana R, et al. (2002): SDS-PAGE, RG
- yteV, conserved sporulation-related protein: site TCTATCATAACGCTGTTCCAAACGGAATAGATTGATAGAGAAAG at -37:+7, Henriques AO, et al. (1997): PE HM OV DB RG
Operon ytrHI
  - ytrH, membrane protein involved in a sporulation process: site ATCATCATACTTGTCCTGAAAGCTCAATATGATATAAAAGGTGAGGT at -35:+12, Eichenberger P, et al. (2003): AR, 5'-RACE-PCR
  - ytrI, protein involved in sporulation
- ytvI, putative sporulation-related permease: site GTATTCATATTCAGCCGCAGCGTGAATACATATAAAAAATAGGACAT at -33:+14, Eichenberger P, et al. (2003): AR, 5'-RACE-PCR
- ytxC, sporulation protein: site TTACGTCTATTTTAAAAACATCCCCCATATACTTGTAACAGATGCCG at -39:+8, Eichenberger P, et al. (2003): AR, 5'-RACE-PCR
- yunB: site CTATTACTATGTCCCCTCTTACAAGCATACATTGTGATATGTAAGGGGG at -38:+11, Eichenberger P, et al. (2003): AR, 5'-RACE-PCR
- yuzC: site TTTGTCATATTCGGCAATTAGGGATCTATACATATAGAAACATCCTTTTT at -37:+13, Eichenberger P, et al. (2003): AR, 5'-RACE-PCR; Kuwana R, et al. (2002): SDS-PAGE, RG
Operon ctpB
  - yvjB: Pan Q, et al. (2003): RG DB, gfp assay
- ywdL: site GTTCTTTTTCAGCATAATCCAAGCATCAGCCTCATAAGGTGAAAGAGATAAAA at -46:+7, Ragkousi K, et al. (2003): PE RG
Operon yxjC-scoAB-yxjF
  - yxjC, putative acid metabolite permease: site ATCGGAATAGTTGGCCCACGCTTCTCGTACATATGGAAAGGG at -36:+6, Eichenberger P, et al. (2003): AR, 5'-RACE-PCR
- yyaD, putative transporter: site TATGGCATGTTTGCTTTCCTTTATTTATATAGTAACAATAACGGG at -39:+6, Eichenberger P, et al. (2003): AR, 5'-RACE-PCR
Operon yybHI
  - yybI: site TATGTCTTTGATGTGCCATTCCTGCATATAATGATTCATTCAGCTG at -37:+9, Eichenberger P, et al. (2003): AR, 5'-RACE-PCR

Regulator gene: RNA polymerase sporulation-specific sigma-29 factor (sigma-E)
Consensus sequence: (g/t)(c/a)ATATT(-35) - 14bp -CATACA-T(-10), G(g/t)(C/a)AT(A/g)(T/a)(t/c)(-35) - 13bp - (C/a)ATACA(a/c)T(-10)
